Organism: Drosophila melanogaster

Components:
1. Iswi (Chromatin-remodeling complex ATPase chain Iswi, UniProt Q24368)
2. CG8677 (UniProt Q9VID9)

EC: 3.6.4
Evidence: biological system reconstruction evidence based on inference from background scientific knowledge used in manual assertion (ECO:0005547)
References: PMID 18454204

Complex: RSF complex
Complex Portal accession: CPX-2230
Also called: Remodeling and spacing factor complex

A nucleosome remodeling complex that participates in chromatin assembly and facilitates DNA transcription. The RSF1 subunit functions as the histone chaperone through an association with the H3/H4 tetramer and is independent of the histone tails. The histone octamer (composed of H2A, H2B, H3 and H4) is required for the RSF complex to bind DNA. The Iswi subunit provides the energy for the nucleosome spacing activity and is dependent on the histone tails. May play a role in silent chromatin formation by promoting histone H2Av (P08985) replacement.

Gene Ontology: nucleosome binding (GO:0031491); polytene chromosome (GO:0005700); chromatin remodeling (GO:0006338); ATP-dependent chromatin remodeler activity (GO:0140658); RSF complex (GO:0031213)